Reaction: 3-ketolactose galactohydrolase
KEGG reaction R04783

Equation:
3-Ketolactose + H2O <=> 3-Keto-beta-D-galactose + beta-D-Glucose

Compounds:
* H2O (C00001, H2O)
* beta-D-Glucose (C00221, C6H12O6)
* 3-Keto-beta-D-galactose (C05394, C6H10O6)
* 3-Ketolactose (C05403, C12H20O11)

Substrate-product pairs:
* beta-D-Glucose / 3-Ketolactose (RC00049)
* 3-Keto-beta-D-galactose / 3-Ketolactose (RC00049)

Enzymes:
* beta-galactosidase (EC 3.2.1.23)

Orthologs:
* beta-galactosidase (lacZ, K01190): Arabidopsis AT3G54440; E. coli lacZ

Comment:
* Same as: R06144
